Organism: Homo sapiens

Regulation collected from pathway and interaction resources:
1. ADRM1+PSMA1+PSMA2+PSMA3+PSMA4+PSMA5+PSMA6+PSMA7+PSMB1+PSMB2+PSMB3+PSMB4+PSMB5+PSMB6+PSMB7+PSMC1+PSMC2+PSMC3+PSMC4+PSMC5+PSMC6+PSMD1+PSMD11+PSMD12+PSMD13+PSMD14+PSMD2+PSMD3+PSMD4+PSMD6+PSMD7+PSMD8+SEM1 complex inhibits [this complex] [SIGNOR; PMID 15571818]

Target: BZLF1+UBB
Identifier: complex of P03206_P0CG47